# Poxviridae DNA-directed RNA polymerase 30 kDa subunit
KEGG ortholog K25275
Symbol: RPO30
EC: 2.7.7.6

[Pathways]
  RNA polymerase (map03020)
  Viral replication (map03240)
  Virion - Orthopoxvirus (map03268)

[Functional classification]
  KEGG Orthology (KO) > Brite Hierarchies > Viral protein families > Viral proteins
  Enzymes > 2. Transferases > 2.7  Transferring phosphorus-containing groups > 2.7.7  Nucleotidyltransferases > 2.7.7.6  DNA-directed RNA polymerase
  Viral proteins > dsDNA viruses > Poxviridae
  RNA polymerases [br01611.html] > RNA polymerases in prokaryotes and eukaryotes

[Cross-references]
  GO: 0003899

[References]
  Ahn BY et al. Identification of rpo30, a vaccinia virus RNA polymerase gene with structural similarity to a eucaryotic transcription elongation factor. Mol Cell Biol 10:5433-41 (1990) PMID:2398897
